EC 3.1.6.14: N-acetylglucosamine-6-sulfatase

Other names: chondroitinsulfatase; glucosamine-6-sulfatase
Class: Hydrolases (EC 3.-.-.-) > Acting on ester bonds (EC 3.1.-.-) > Sulfuric ester hydrolases (EC 3.1.6.-)
Reaction catalysed:
- Hydrolysis of the 6-sulfate groups of the N-acetyl-D-glucosamine 6-sulfate units of heparan sulfate and keratan sulfate
Comments:
- May be identical with EC 3.1.6.11.
Cofactors recorded on its proteins: Ca(2+) (9)

Swiss-Prot proteins (9 in 5 organisms):
- Bos taurus (Bovine): GNS (Q1LZH9)
- Capra hircus (Goat): GNS (P50426)
- Homo sapiens (Human): GNS (P15586), SULF1 (Q8IWU6), SULF2 (Q8IWU5)
- Mus musculus (Mouse): Gns (Q8BFR4), Sulf1 (Q8K007), Sulf2 (Q8CFG0)
- Rattus norvegicus (Rat): Sulf1 (Q8VI60)
